# Dorzolamide
KEGG drug group DG01135

Class
  Cardiovascular agent
  DG01534  Carbonic anhydrase inhibitor
  Ophthalmic agent
  DG03201  Intraocular pressure lowering agent
  Metabolizing enzyme substrate
  DG01642  CYP2C9 substrate
  DG01639  CYP2C19 substrate
  DG01633  CYP3A/CYP3A4 substrate
  DG02913  CYP3A4 substrate

Members
  D07871  Dorzolamide (INN)
  D00653  Dorzolamide hydrochloride (JP19/USP)  <JP/US>

Comment
  ATC code: S01EC03
